NAD(+) biosynthesis in Streptococcus gordonii (strain Challis / ATCC 35105 / BCRC 15272 / CH1 / DL1 / V288)

Class: Cofactor biosynthesis

Sub-pathway: NAD(+) from deamido-NAD(+) (ammonia route)
Step 1 of 1: NH(3)-dependent NAD(+) synthetase, gene nadE (SGO_0583), UniProt A8AVT9, EC 6.3.1.5
  deamido-NAD(+) + NH4(+) + ATP = AMP + diphosphate + NAD(+) + H(+) [RHEA:21188]
  Function: Catalyzes the ATP-dependent amidation of deamido-NAD to form NAD. Uses ammonia as a nitrogen source.
  Evidence for the pathway: by sequence model
